Possible Homo sapiens genes, matched automatically to the figure's text: PPARD, NFKB1, PPARA, TGFB1, PPARG

Caption: Flow diagram of sEH signaling pathway in UUO.
Paper: Inhibition of soluble epoxide hydrolase prevents renal interstitial fibrosis and inflammation. Jinu Kim, et al. Am J Physiol Renal Physiol. 2014 Oct 15;307(8):F971-F980. PMC4200297, Fig. 11
Pathway figure: Flow diagram of sEH signaling pathway in UUO
